Chemokine C‐C motif ligand 21 synergized with programmed death‐ligand 1 blockade restrains tumor growth
Chemokine C‐C motif ligand 21 synergized with programmed death‐ligand 1 blockade restrains tumor growth. Qiangda Chen, et al. Cancer Sci. 2021 Nov;112(11):4457-4469. PMC8586683, F6

Schematic drawing for the mechanism of chemokine C‐C motif ligand 21 (CCL21) synergistic with programmed death‐ligand 1 (PD‐L1) blockade. CCL21 in the tumor microenvironment can promote infiltration of T cells and enhance their antitumor immune response. However, CCL21 also stabilizes and upregulates PD‐L1 expression on pancreatic cancer cells through the AKT‐glycogen synthase kinase‐3β (GSK‐3β) signaling pathway at the same time, which could partly impair the local immune response. Thus, PD‐L1 blockade was undertaken in combination with CCL21, which showed a powerful synergism and promising therapeutic efficacy. CCR7, CC‐chemokine receptor 7

Automatic matches of the figure's words to Homo sapiens gene names (unchecked): GSK3B, CCR7, CCL21
